# GRP3-KAPP-WAK1, immune regulatory complex
Organism: Arabidopsis thaliana
Complex Portal accession: CPX-26784
Assembly: Heterotrimer

Modulates damage-induced immune signalling. Suppresses signalling and defense outputs triggered by binding of oligogalacturonides (OGs; damage-associated molecular patterns) released from the cell wall upon stress to the WAK1 receptor which leads to the formation of the GRP3-WAK1 complex (CPX-26783). The GRP3-KAPP-WAK1 complex attenuates downstream signal transduction and limits the amplitude and duration of pattern-triggered immunity resulting in the phasing out of the plant immune response. Loss of GRP3 or KAPP results in prolonged defence gene expression and enhanced local immune responses, whereas overexpression of KAPP suppresses OG-induced signalling and defence outputs.

Gene Ontology: negative regulation of defense response (GO:0031348); plasma membrane (GO:0005886); extracellular matrix (GO:0031012); negative regulation of respiratory burst (GO:0060268)

Components:
- magnesium(2+) (CHEBI:18420), 2 copies
- manganese(2+) (CHEBI:29035), 2 copies
- KAPP (Protein phosphatase 2C 70, UniProt P46014), 1 copy
- WAK1 (Wall-associated receptor kinase 1, UniProt Q39191), 1 copy
- GRP3 (Glycine-rich protein 3, UniProt Q9SL15), 1 copy

EC: 3.1.3.16
Rhea reactions: RHEA:47004, RHEA:20629
Evidence: biological system reconstruction evidence based on inference from background scientific knowledge used in manual assertion (ECO:0005547)
References: PMID 11335717, PMID 26748394